HER2-Directed Therapy in Advanced Gastric and Gastroesophageal Adenocarcinoma: Triumphs and Troubles
HER2-Directed Therapy in Advanced Gastric and Gastroesophageal Adenocarcinoma: Triumphs and Troubles. Brian C. Grieb, et al. Curr Treat Options Oncol. ;22(10):88-88. PMC8436174, F1

Both HER2 and EGFR promote cell survival and proliferation by activating PI3K and RAS. As reviewed in the text, HER2 blockade can be overcome by enhanced EGFR signaling, constitutive RAS pathway activation, activating mutations in PI3K, or de-repression of PI3K signaling through loss of function of the tumor suppressor PTEN.

Candidate Homo sapiens genes, from OCR of the figure and alias matching: PTEN, MTOR, MDM2, EGFR
